iECED1_1282: Folate Metabolism
Organism: Escherichia coli ED1a
9 reactions and 10 genes.

1. Glycolaldehyde dehydrogenase, EC 1.2.1.21
   Glycolaldehyde + H2O + Nicotinamide adenine dinucleotide -> Glycolate + 2 H+ + Nicotinamide adenine dinucleotide - reduced  (cytosol)
   Genes: aldA

2. Aminomethyltransferase, EC 2.1.2.10
   5-Formyltetrahydrofolate + H+ -> H2O + 5,10-Methenyltetrahydrofolate  (cytosol)
   Genes: ygfA

3. Methenyltetrahydrofolate cyclohydrolase, EC 3.5.4.9, 1.5.1.15
   H2O + 5,10-Methenyltetrahydrofolate <-> 10-Formyltetrahydrofolate + H+  (cytosol)
   Genes: folD

4. Formyltetrahydrofolate deformylase, EC 3.5.1.10
   10-Formyltetrahydrofolate + H2O -> Formate + H+ + 5,6,7,8-Tetrahydrofolate  (cytosol)
   Genes: purU

5. Formate-tetrahydrofolate ligase, EC 6.3.4.3
   ATP + Formate + 5,6,7,8-Tetrahydrofolate -> 10-Formyltetrahydrofolate + ADP + Phosphate  (cytosol)

6. Glycine Cleavage System, EC 1.4.4.2, 1.8.1.4, 2.1.2.10
   Glycine + Nicotinamide adenine dinucleotide + 5,6,7,8-Tetrahydrofolate -> CO2 + 5,10-Methylenetetrahydrofolate + Nicotinamide adenine dinucleotide - reduced + Ammonium  (cytosol)
   Genes: gcvH and gcvP and gcvT and lpd

7. Methylenetetrahydrofolate dehydrogenase (NADP), EC 1.5.1.5
   5,10-Methylenetetrahydrofolate + Nicotinamide adenine dinucleotide phosphate <-> 5,10-Methenyltetrahydrofolate + Nicotinamide adenine dinucleotide phosphate - reduced  (cytosol)
   Genes: folD

8. Tetrahydrofolate aminomethyltransferase, EC 2.1.2.10
   H2O + 5,10-Methenyltetrahydrofolate -> 5-Formyltetrahydrofolate + H+  (cytosol)
   Genes: glyA

9. 5,10-methylenetetrahydrofolate reductase (NADH), EC 1.5.1.20
   2 H+ + 5,10-Methylenetetrahydrofolate + Nicotinamide adenine dinucleotide - reduced -> 5-Methyltetrahydrofolate + Nicotinamide adenine dinucleotide  (cytosol)
   Genes: metF

Genes: ygfA, purU, aldA, gcvH, gcvP, gcvT, lpd, folD, metF, glyA